Ortholog: UDP-GlcNAc:polypeptide alpha-N-acetylglucosaminyltransferase
KEGG ortholog K13666
Symbol: OGNT
EC: 2.4.1.-
